Curated chemical-gene interactions, Comparative Toxicogenomics Database
Organism: Mus musculus

The compound affects the localization of protein:
- Diaph1 (PMID 22918941)

Effects on cell and tissue processes:
- the compound results in increased actin filament depolymerization, in NIH 3T3 Cells (PMID 22918941)

Compound: latrunculin A (MeSH C037067)
